# metaproterenol
Type: chemical
Organism: Homo sapiens
Identifier: CHEBI:6792

Targets:
metaproterenol (chemical) up-regulates the activity of ADRB1 by chemical activation. PMID 20590599
metaproterenol (chemical) up-regulates the activity of ADRB2 by chemical activation. PMID 20590599, PMID 19168263
metaproterenol (chemical) up-regulates the activity of ADRB3 by chemical activation. PMID 20590599